MNXR120358: holo-[acyl-carrier-protein] synthase

Reaction: adenosine 3',5'-bisphosphate + a holo-[LYS2 L-2-aminoadipyl-carrier-protein] + H(+) = an apo-[LYS2 L-2-aminoadipyl-carrier-protein] + CoA
Mass and charge balanced.
Compounds:
- adenosine 3',5'-bisphosphate (MNXM1103458; chebi:58343), C10H11N5O10P2, charge -4, SMILES NC1=NC=NC2=C1N=CN2[C@@H]1O[C@H](COP(=O)([O-])[O-])[C@@H](OP(=O)([O-])[O-])[C@H]1O
- a holo-[LYS2 L-2-aminoadipyl-carrier-protein] (MNXM147419; metacycM:Holo-LYS2-peptidyl-carrier-protein), C14H25N3O8PS*2, charge -1, SMILES [*]N[C@@H](COP(=O)([O-])OCC(C)(C)[C@@H](O)C(=O)NCCC(=O)NCCS)C([*])=O
- H(+) (MNXM1; mnx:PROTON), H, charge 1, SMILES [H+]
- an apo-[LYS2 L-2-aminoadipyl-carrier-protein] (MNXM148909; metacycM:LYS2-peptidyl-carrier-protein), C3H5NO2*2, charge 0, SMILES [*]N[C@@H](CO)C([*])=O
- CoA (MNXM727276; chebi:57287), C21H32N7O16P3S, charge -4, SMILES CC(C)(COP(=O)([O-])OP(=O)([O-])OC[C@H]1O[C@@H](N2C=NC3=C2N=CN=C3N)[C@H](O)[C@@H]1OP(=O)([O-])[O-])[C@@H](O)C(=O)NCCC(=O)NCCS
EC numbers: 2.7.8.7 (holo-[acyl-carrier-protein] synthase)

The same reaction in each source database:
- MetaCyc RXN-16759: an apo-[LYS2 L-2-aminoadipyl-carrier-protein] + coenzyme A => adenosine 3',5'-bisphosphate + a holo-[LYS2 L-2-aminoadipyl-carrier-protein] + H+
